iAM_Pv461: Transport, Lysosomal
Organism: Plasmodium vivax Sal-1
3 reactions and 12 genes.
The model file names no subsystems; reactions are grouped by the subsystem or pathway that their identifiers have in BiGG, VMH, KEGG or MetaCyc, so a group may be only a fragment of its pathway.

- Hydrogen peroxide [cytosol] ⇌ Hydrogen peroxide [lysosome]. Hydrogen peroxide lysosomal transport via diffusion, no gene assigned.
- H2O [cytosol] ⇌ H2O [lysosome]. H2O transport, lysosomal, no gene assigned.
- ATP [cytosol] + H2O [cytosol] → ADP [cytosol] + H+ [lysosome] + Phosphate [cytosol]. V-Type ATPase, H+ Transporting, Lysosomal, encoded by PVX_088205 and PVX_000935 and PVX_117225 and PVX_086990 and PVX_092600 and PVX_116710 and PVX_122165 and PVX_080285 and PVX_114705 and PVX_082995 and PVX_081465 and PVX_122430.

Genes: PVX_088205, PVX_000935, PVX_117225, PVX_086990, PVX_092600, PVX_116710, PVX_122165, PVX_080285, PVX_114705, PVX_082995, PVX_081465, PVX_122430